Type: protein family
Organism: Homo sapiens

Curated causal relations that act on it:
1. ANXA3 (Annexin A3) up-regulates the activity of [this protein family] (indirect).
  Evidence (PMID 27995049; Homo sapiens, A-549 cell): We also investigated the potential regulation of cancer-associated signaling pathways by Anxa3 through screening for the altered expression of some common signaling molecules after Anxa3 downregulation. Decreased phosphorylation of [this protein family], ERK1/2, Akt, and IκBα was detected after downregulating Anxa3 expression in A549 cells.
2. FGFR1 (Fibroblast growth factor receptor 1) up-regulates [this protein family] (indirect).
  Evidence (PMID 12270934; Homo sapiens): Fibroblast growth factor-2 (FGF-2), in the presence of dexamethasone, isobutylmethylxanthine, and insulin, induces a prolonged activation of the MEK/ERK signaling pathway, which lasts for at least 12 h post-induction, and this activity is less sensitive to the MEK inhibitors
3. FGFR2 (Fibroblast growth factor receptor 2) up-regulates [this protein family] (indirect).
  Evidence (PMID 12270934; Mus musculus, 3T3-L1 cell): Fibroblast growth factor-2 (FGF-2), in the presence of dexamethasone, isobutylmethylxanthine, and insulin, induces a prolonged activation of the MEK/ERK signaling pathway, which lasts for at least 12 h post-induction, and this activity is less sensitive to the MEK inhibitors
4. LAMTOR3 (Ragulator complex protein LAMTOR3) up-regulates [this protein family] by binding.
  Evidence (PMID 15547943; Homo sapiens): We analyzed the ability of mp1 to bind to mek1, erk1, and to itself, and the regulation of these interactions. Gel filtration of cell lysates revealed two major mp1 peaks: a broad high molecular weight peak and a 28 kda complex. An mp1 mutant that lost mek1 binding no longer enhanced rasv12-stimulated erk1 activity, and functioned as a dominant negative, consistent with the concept that mp1 function depends on facilitating these oligomerizations.
5. WDR83 (WD repeat domain-containing protein 83) up-regulates [this protein family] by binding.
  Evidence (PMID 15118098; Homo sapiens): Morg1 specifically associates with several components of the erk pathway, including mp1, raf-1, mek, and erk, and stabilizes their assembly into an oligomeric complex.
6. ARAF (Serine/threonine-protein kinase A-Raf) up-regulates [this protein family] by phosphorylation.
  Evidence (PMID 8621729; Homo sapiens, HeLa cell): Our data demonstrated that a-raf is, indeed, a mek1 activator and may play a role in growth factor signaling.
  Evidence (PMID 21779497; Homo sapiens): Active raf phosphorylates mek.
7. BRAF (Serine/threonine-protein kinase B-raf) up-regulates the activity of [this protein family] by phosphorylation.
  Evidence (PMID 21900390; Homo sapiens): BRAFV600E has been shown to initiate thyroid follicular cell transformation. The BRAFV600E mutation disrupts the hydrophobic interaction, enabling the BRAF kinase to fold into a catalytically active formation, resulting in an almost 500-fold increase in kinase activity. Mutant BRAF can dimerize and activate MEK without Ras activation.
  Evidence (PMID 8413257; in vitro): Raf-1 phosphorylation of MEK activated it, as judged by its ability to stimulate the phosphorylation of myelin basic protein by glutathione S-transferase-ERK1.
  Evidence (PMID 8131746; Mus musculus): Activation of mek family kinases requires phosphorylation of two conserved ser/thr residueserine residues 218 and 222 of human mek1 are the primary sites for phosphorylation by c-raf.
8. BRAF (Serine/threonine-protein kinase B-raf) up-regulates [this protein family] by phosphorylation.
  Evidence (PMID 8668348; Homo sapiens): We show that, consequently, b-raf interacts with mek-1 and mek-2 with a better affinity than does c-raf-1, thus strengthening the notion that b-raf is a stronger mek activator than c-raf-l.
9. MAP3K1 (Mitogen-activated protein kinase kinase kinase 1) up-regulates the activity of [this protein family] by phosphorylation.
  Evidence (PMID 8131746; Mus musculus, NIH-3T3 cell): Phosphorylation at ser-218 and ser-222 by map kinase kinase kinases (raf or mekk1) positively regulates mek1 kinase activity.
10. MAP3K2 (Mitogen-activated protein kinase kinase kinase 2) up-regulates [this protein family] by phosphorylation.
  Evidence (PMID 11343802; Homo sapiens): Both mekk2 and mekk3 are able to activate the jun kinase pathway in vivo. However, following routine immunoprecipitation in triton x-100, mekk2 but not mekk3 is able to effectively phosphorylate both sek-1 and mek-1 and to undergo autophosphorylation
11. MAP3K8 (Mitogen-activated protein kinase kinase kinase 8) up-regulates [this protein family] by phosphorylation.
  Evidence (PMID 8131746; Homo sapiens): Activation of mek family kinases requires phosphorylation of two conserved ser/thr residues.Phosphopeptide analysis demonstrated that serine residues 218 and 222 of human mek1 are the primary sites for phosphorylation by c-raf
  Evidence (PMID 15466476; Homo sapiens, HEK-293 cell): Cot proteins were used in an in vitro kinase assay using mek as a substrate. Samples were analyzed by western blotting. As seen in the cascade activity assay only wild-type cot was active against mekregulation of cot is of great interest to the signaling field since the cot/mek/erk pathway potentially plays a role in the etiology of inflammatory autoimmune diseases.
12. PAK (protein family: PAK1, PAK2) up-regulates [this protein family] by phosphorylation.
  Evidence (PMID 16129686; Homo sapiens, HeLa cell): Inhibition of pak kinase activity dramatically decreased phosphorylation of mek1 at ser(298) in response to either pdgf or egf.
13. PAK1 (Serine/threonine-protein kinase PAK 1) up-regulates the activity of [this protein family] by phosphorylation.
  Evidence (PMID 12876277; Homo sapiens): We find that adhesion to fibronectin induces pak1-dependent phosphorylation of mek1 on s298 and that this phosphorylation is necessary for efficient activation of mek1 and subsequent mapk activation.
14. PDPK1 (3-phosphoinositide-dependent protein kinase 1) up-regulates [this protein family] by phosphorylation.
  Evidence (PMID 15175348; Homo sapiens): The identified pdk1 phosphorylation sites in mek1 and mek2 are ser222 and ser226, respectively, and are known to be essential for full activation.
15. PDPK1 (3-phosphoinositide-dependent protein kinase 1) up-regulates the activity of [this protein family] by phosphorylation.
  Evidence (PMID 15175348; Homo sapiens, HEK-293 cell): In vitro kinase assay revealed that the direct targets of pdk1 in the mapk pathway were the upstream mapk kinases mek1 and mek2. The identified pdk1 phosphorylation sites in mek1 and mek2 are ser222 and ser226, respectively, and are known to be essential for full activation
16. RAF1 (RAF proto-oncogene serine/threonine-protein kinase) up-regulates the activity of [this protein family] by phosphorylation.
  Evidence (PMID 11018021; Homo sapiens, ovary): The best characterized Raf substrates are MEK1 and MEK2. The activation of [this protein family] by Raf is required to mediate many of the cellular responses to Raf activation, suggesting that [this protein family] are the dominant Raf effector proteins.
17. RAF1 (RAF proto-oncogene serine/threonine-protein kinase) up-regulates [this protein family] by phosphorylation.
  Evidence (PMID 11018021; Homo sapiens; Catalyzes the concomitant phosphorylation of a threonine and a tyrosine residue in a Thr-Glu-Tyr sequence located in MAP kinases.): The best characterized Raf substrates are MEK1 and MEK2. The activation of [this protein family] by Raf is required to mediate many of the cellular responses to Raf activation, suggesting that [this protein family] are the dominant Raf effector proteins.
18. CHEK1 (Serine/threonine-protein kinase Chk1) down-regulates the activity of [this protein family] (indirect).
  Evidence (PMID 28138032; Homo sapiens): Mechanistically, Ras-MEK signaling drives Chk1 expression and promotes cancer cell growth that produces genotoxic stress that requires Chk1 to mediate a response to the consequent DNA damage. Reciprocally, Chk1 engages a negative feedback loop to prevent hyperactivation of Ras-MEK signaling, thereby limiting DNA damage. Ras–MEK signaling transcriptionally activates Chk1, which appears to sustain cancer cell growth by maintaining DNA damage levels below a threshold that would otherwise drive apoptosis.
19. MAPK11 (Mitogen-activated protein kinase 11) down-regulates the activity of [this protein family] (indirect).
  Evidence (PMID 12839928; Homo sapiens, skin fibroblast): Activation of p38 MAPK is required for arsenite-induced apoptosis and MEK1,2 dephosphorylation in human skin fibroblasts. Our data suggest the presence of a continuous negative feedback from p38α and p38β to MEK1,2 as simultaneous inhibition of p38α and p38β isoforms in normal quiescent cells resulted in accumulation of phosphorylated MEK1,2 (Fig. 2A) ⇓ . This negative regulation of MEK1,2 in normal cells could be considered a means to control MEK1,2-mediated proliferation and expression of transformation-related genes.
20. MAPK14 (Mitogen-activated protein kinase 14) down-regulates the activity of [this protein family] (indirect).
  Evidence (PMID 12839928; Homo sapiens, skin fibroblast): Activation of p38 MAPK is required for arsenite-induced apoptosis and MEK1,2 dephosphorylation in human skin fibroblasts. Our data suggest the presence of a continuous negative feedback from p38α and p38β to MEK1,2 as simultaneous inhibition of p38α and p38β isoforms in normal quiescent cells resulted in accumulation of phosphorylated MEK1,2 (Fig. 2A) ⇓ . This negative regulation of MEK1,2 in normal cells could be considered a means to control MEK1,2-mediated proliferation and expression of transformation-related genes.
21. [this protein family] (protein family: MAP2K2, MAP2K1) down-regulates [this protein family] (indirect).
  Evidence (PMID 18481201; Homo sapiens): Pd98059, a specific inhibitor of mek in addition, immunoblot and immunostaining analysis revealed that phosphorylation of erk was increased by treatment with sb203580;whereas pd98059 increased the phosphorylation of p38, which implies a seesaw-like balance between erk and p38 phosphorylation.
22. PDCD1 (Programmed cell death protein 1) down-regulates the activity of [this protein family] (indirect).
  Evidence (PMID 22740686; Homo sapiens, T-lymphocyte): [this protein family] was phosphorylated and activated upon activation of T cells through TCR-CD3 and CD28, which resulted in phosphorylation of its downstream target ERK1/2, as determined by Western blotting analysis with an antibody specific for ERK1/2 phosphorylated at Thr202 and Tyr204, markers of activation. PD-1 substantially inhibited the activation of [this protein family] and ERK1/2
23. 2-(2-amino-3-methoxyphenyl)chromen-4-one (chemical) down-regulates [this protein family] by chemical inhibition.
  Evidence (PMID 11160424; Homo sapiens, neuron, brain): The [this protein family] inhibitors pd98059, sl327, and u0126 have been extensively used to implicate erk1/2 in neuroplasticity.
24. 2-(2-chloro-4-iodoanilino)-N-(cyclopropylmethoxy)-3,4-difluorobenzamide (chemical) down-regulates [this protein family] by chemical inhibition.
  Evidence (Other; Homo sapiens; Selleck)
25. N-[(2S)-2,3-dihydroxypropyl]-3-(2-fluoro-4-iodoanilino)-4-pyridinecarboxamide (chemical) down-regulates [this protein family] by chemical inhibition.
  Evidence (Other; Homo sapiens; Selleck)
26. PD318088 (chemical) down-regulates [this protein family] by chemical inhibition.
  Evidence (Other; Homo sapiens; Selleck)
27. SL-327 (chemical) down-regulates [this protein family] by chemical inhibition.
  Evidence (PMID 11160424; Homo sapiens, neuron, brain): The [this protein family] inhibitors pd98059, sl327, and u0126 have been extensively used to implicate erk1/2 in neuroplasticity
28. U0126 (chemical) down-regulates [this protein family] by chemical inhibition.
  Evidence (PMID 9873633; Homo sapiens): The [this protein family] inhibitors pd98059, sl327, and u0126 have been extensively used to implicate erk1/2 in neuroplasticity. u0126 was found to functionally antagonize ap-1 transcriptional activity via noncompetitive the dual specificity kinase mek with an ic50 of 0.07 microm for mek 1 and 0.06 microm for mek 2.
29. U0126.EtOH (chemical) down-regulates [this protein family] by chemical inhibition.
  Evidence (Other; Homo sapiens; Selleck)
30. selumetinib (chemical) down-regulates [this protein family] by chemical inhibition.
  Evidence (Other; Homo sapiens; Selleck)
31. trametinib (chemical) down-regulates the activity of [this protein family] by chemical inhibition.
  Evidence (PMID 26347206; Homo sapiens): Trametinib (Mekinist™) is a reversible and highly selective allosteric inhibitor of MEK1 and MEK2 with anticancer activity against metastatic melanoma carrying the BRAF V600 mutation.
  Evidence (PMID 25487801; Homo sapiens, HuH-7 cell): Inhibitors of [this protein family] (trametinib) and/or ERK1/2 (selumetinib) had the strongest and most conserved inhibitory activities, suggesting that [this protein family] and ERK1/2 may have unique capabilities as stand-alone or combinatorial therapies for MERS-CoV infections.
32. trametinib (chemical) down-regulates [this protein family] by chemical inhibition.
  Evidence (Other; Homo sapiens; Selleck)
33. PPP2CA (Serine/threonine-protein phosphatase 2A catalytic subunit alpha isoform) down-regulates [this protein family] by dephosphorylation.
  Evidence (PMID 20626350; Homo sapiens): In particular, p38 mapk activity stimulates the physical association between ppa2 and mkk1/2- erk1/2 complex, leading to mkk1/2 dephosphorilation by pp2a.
34. CDK1 (Cyclin-dependent kinase 1) down-regulates [this protein family] by phosphorylation.
  Evidence (PMID 8114697; Homo sapiens): P34cdc2 catalyzes the in vitro phosphorylation of mkk1 on both of these threonine residues and inactivates mkk1 enzymatic activity. Both sites are phosphorylated in vivo as well
35. ERK1/2 (protein family: MAPK3, MAPK1) down-regulates the activity of [this protein family] by phosphorylation.
  Evidence (PMID 10567369; Homo sapiens, HEK-293 cell): An ERK2-binding site at the N terminus of MEK1 was reported to mediate their stable association. We examined the importance of this binding site in the feedback phosphorylation of mek1 on thr(292) and thr(386) by erk2
  Evidence (PMID 14993270; Chlorocebus aethiops, COS cell): We propose that activation of erk during adhesion creates a feedback system in which erk phosphorylates mek1 on t292, and this in turn blocks additional s298 phosphorylation in response to integrin signaling.
36. MAPK1 (Mitogen-activated protein kinase 1) down-regulates the activity of [this protein family] by phosphorylation.
  Evidence (PMID 14993270; Chlorocebus aethiops, COS cell): We propose that activation of erk during adhesion creates a feedback system in which erk phosphorylates mek1 on t292, and this in turn blocks additional s298 phosphorylation in response to integrin signaling.
  Evidence (PMID 10567369; Homo sapiens, HEK-293 cell): An ERK2-binding site at the N terminus of MEK1 was reported to mediate their stable association. We examined the importance of this binding site in the feedback phosphorylation of mek1 on thr(292) and thr(386) by erk2

Regulated entity: MEK1/2
Identifier: SIGNOR-PF25
Members: MAP2K2, MAP2K1